Glycan: VI3Gala-nLc6-Cer
KEGG glycan G00678
Also called: (Gal)4 (Glc)1 (GlcNAc)2 (Cer)1

Properties:
* Mass: 1217.1 (Cer)
* Composition: (Gal)4 (Glc)1 (GlcNAc)2 (Cer)1

Classification:
* Glycan epitopes [br08111.html]

Cross-references:
* CCSD
* :
* 1263
* 11956
* 16368
* 16865
* 17652
* 21620
* 23854
* 37845
* 38038
* 44615
* 50335
* GlyTouCan:
* G46083NH
* JCGGDB:
* JCGG-STR011760
